Sap25 (MGI:MGI:3802945)
Organism: Mus musculus
Type: Gene Ontology causal activity model

Annotated activities:
- Sap25 has protein binding; input Sin3a; occurs in nucleus; part of negative regulation of DNA-templated transcription [direct assay, mutant phenotype, physical interaction: PMID 16449650]